Text mining of the figure suggests these Homo sapiens genes: LRP5, LRP6, APC, SKP1, SIAH1, EGFR, ERBB2, ILK, EZH2, GSK3B, PIN1, SRC, FER, CTNNB1, PYGO2, NLK, CCND1, SOX17

Caption: β-Catenin is at the hub of multiple signaling pathways. Many signaling pathways regulate the stability or binding interactions of β-catenin. In the Wnt pathway, glycogen synthase kinase-3β (GSK3β) and casein kinase 1 (CK1) phosphorylate the N-terminal degron sequence of β-catenin to facilitate its destruction. The phosphatidylinositol-3-kinase (PI3K) and phosphatase and tensin homolog (PTEN) pathways also impinge upon β-catenin phosphorylation by regulating GSK3β activity. In addition, p53 induces the degradation of β-catenin through protein interactions involving Seven in absentia homolog 1 (Siah1), Siah interacting protein (SIP) and EBV-induced G-protein coupled receptor (Ebi), resulting in ubiquitination and degradation of β-catenin. Pin1 binds to β-catenin phosphorylated on S246P to prevent its association with adenomatous polyposis coli (APC). In the NF-κB pathway, IκB kinase (IKK)α and IKKβ phosphorylate β-catenin throughout the protein to activate and inhibit transcription, respectively, although the N-terminus is essential for IKKα regulation. Some proteins, such as those within the transforming growth factor beta (TGFβ) pathway and Sox17, regulate β-catenin in the nucleus by modulating its interaction with transcriptional co-activators Tcf/Lef. Other proteins, like enhancer of zeste homolog 2 (EZH2), interact with β-catenin to promote its translocation into the nucleus. A number of tyrosine kinases phosphorylate (both membrane bound and cytosolic) β-catenin to prevent its binding to the cadherin complex at the cell membrane. Src, epidermal growth factor receptor (EGFR), and erythroblastic leukemia viral oncogene-2 (ErbB2) have been shown or implicated to phosphorylate β-catenin on Y654, while Abelson tyrosine kinase (Abl) phosphorylates Y489. β-TrCP, beta-transducing repeat-containing protein; DKK, Dickkopf; Lgs, legless; LRP, low-density lipoprotein-related protein; MAPK, mitogen-activated protein kinase; NLK, Nemo-like kinase; Pygo2, pygopus homolog 2; sFRP, secreted frizzled-related protein; WIF, Wnt inhibitory factor.
Paper: Key signaling nodes in mammary gland development and cancer: β-catenin. Angela Incassati, et al. Breast Cancer Res. 2010;12(6):213-213. PMC3046427, F2
Pathway figure: Beta-Catenin is at the hub of multiple signaling pathways
